Reaction: 3-(Acyloxy)acyl group of bacterial toxin (MNXM738788) + 2 H2O (WATER) = 3-Hydroxyacyl group of bacterial toxin (MNXM738798) + 2 Carboxylic acid (MNXM739620)
Not balanced or not checked.

The same reaction in each source database:
- ModelSEED: 2 H2O + 3-(Acyloxy)acyl group of bacterial toxin = 2 Carboxylic acid + 2 H+ + 3-Hydroxyacyl group of bacterial toxin

Names: acyloxyacyl hydrolase; R05792
EC numbers: 3.1.1.77 (acyloxyacyl hydrolase)
Source identifiers: ModelSEED rxn06969
MetaNetX MNXR149340
